Enzyme: PPP1CC
Organism: Homo sapiens
Modification: phosphorylation
Protein name: Serine/threonine-protein phosphatase PP1-gamma catalytic subunit

Substrates and sites (the sources may list a subunit or partner of the modifying enzyme):
1. AHCYL1: Ser68 [SIGNOR; PMID 17635105]
2. AKT1: Ser473 [SIGNOR; PMID 14633703]
3. AXIN1: Ser75 [SIGNOR; PMID 17318175]; Ser77 [SIGNOR; PMID 17318175]; Ser217 [SIGNOR; PMID 17318175]; Ser469 [SIGNOR; PMID 17318175]
4. CASP2: Ser164 [SIGNOR; PMID 19531356]
5. CDK9: Ser175 [SIGNOR; PMID 21533037]; Thr186 [SIGNOR; PMID 21533037]
6. IFIH1: Ser88 [SIGNOR; PMID 23499489, 25865883]
7. MDM2: Ser370 [SIGNOR; PMID 23277204]
8. NOS3: Thr495 [SIGNOR; PMID 19036824]
9. RIGI: Ser8 [SIGNOR; PMID 23499489]
10. TP53: Ser15 [SIGNOR; PMID 16501611]; Ser37 [SIGNOR; PMID 16501611]